Reactions and enzymes of one metabolic pathway
- UDP-glucuronic acid dehydrogenase (UDP-4-keto-hexauronic acid decarboxylating) (EC 1.1.1.305) [Escherichia coli K-12 arnA]: UDP-alpha-D-glucuronate + NAD+ = UDP-beta-L-threo-pentapyranos-4-ulose + CO2 + NADH + H+
   note: natural substrates
   ids: KEGG R07658; MetaCyc RXN0-1861; SABIO-RK 12883; BRENDA BR49154
- UDP-4-amino-4-deoxy-L-arabinose aminotransferase (EC 2.6.1.87) [Escherichia coli K-12 arnB]; UDP-4-amino-4,6-dideoxy-N-acetyl-beta-L-altrosamine transaminase (EC 2.6.1.92): UDP-4-amino-4-deoxy-beta-L-arabinopyranose + 2-oxoglutarate = UDP-beta-L-threo-pentapyranos-4-ulose + L-glutamate
   note: natural substrates
   ids: KEGG R07659; MetaCyc RXN0-1863; BRENDA BR49185
- UDP-4-amino-4-deoxy-L-arabinose formyltransferase (EC 2.1.2.13) [Escherichia coli K-12 arnA]: 10-formyltetrahydrofolate + UDP-4-amino-4-deoxy-beta-L-arabinopyranose = 5,6,7,8-tetrahydrofolate + UDP-4-deoxy-4-formamido-beta-L-arabinopyranose
   note: natural substrates
   ids: KEGG R07660; MetaCyc RXN0-1862; BRENDA BR49173
- undecaprenyl-phosphate 4-deoxy-4-formamido-L-arabinose transferase (EC 2.4.2.53) [Escherichia coli K-12 arnC]: UDP-4-deoxy-4-formamido-beta-L-arabinopyranose + ditrans,octacis-undecaprenyl phosphate = UDP + 4-deoxy-4-formamido-alpha-L-arabinopyranosyl ditrans,octacis-undecaprenyl phosphate
   note: Atom mapping was determined according to |CITS: [26729507]|.; natural substrates
   ids: KEGG R07661; MetaCyc RXN0-3521; BRENDA BR49369
-  (EC 3.5.1); no enzyme assigned: Undecaprenyl phosphate alpha-L-Ara4FN + H2O <=> Undecaprenyl phosphate alpha-L-Ara4N + Formate
   note: 4-deoxy-4-formamido-L-arabinose-phosphoundecaprenol deformylase; natural substrates
   ids: KEGG R07662; MetaCyc RXN0-5409
- lipid IVA 4-amino-4-deoxy-L-arabinosyltransferase (EC 2.4.2.43) [Escherichia coli K-12 arnT]: 4-amino-4-deoxy-alpha-L-arabinopyranosyl ditrans,octacis-undecaprenyl phosphate + alpha-D-Kdo-(2rarr4)-alpha-D-Kdo-(2rarr6)-lipid A (E. coli) = alpha-Kdo-(2rarr4)-alpha-Kdo-(2rarr6)-[P4'-alpha-L-ara4N]-lipid A (E. coli) + di-trans,octa-cis-undecaprenyl phosphate
   note: natural substrates
   ids: MetaCyc RXN0-2001
Gene names in square brackets are Swiss-Prot proteins with that EC number.

Pathway: polymyxin resistance (MetaCyc pathway; reactions matched in BKMS-react)